MNXR182585: Hexokinase

Reaction: D-fructose (MNXM1363862) + H(+) (MNXM1) + ATP (MNXM3) = ADP (MNXM40333) + D-Allose 6-phosphate (MNXM729665)
Mass and charge balanced.
EC numbers: 2.7.1.1 (hexokinase)

The same reaction in each source database:
- ModelSEED rxn38882 (Hexokinase; Glucokinase; HEXOKINASE-RXN.c.chlamyexp.FRU; Hexokinase type IV): ATP + C10906 = ADP + H+ + D-Hexose 6-phosphate
